Biosynthesis of polysaccharide C in Bacteroides fragilis

Organism: Bacteroides fragilis (NCBI taxon 817)
Biosynthetic class: saccharide
Locus: AF048749.1
Annotation: completeness unknown, quality questionable.

Compounds
polysaccharide C

Genes, in cluster order
AAD40705.1 (322 aa, - strand): unknown
AAD40706.1 (211 aa, + strand): putative methyl transferase. predicted role: biosynthetic, additional; domain order oMT
upcY (AAD40707.1; 113 aa, + strand): UpcY
upcZ (AAD40708.1; 130 aa, + strand): UpcZ
rmlA (AAD40709.1; 295 aa, + strand): glucose-1-phosphate thymidyl transferase. predicted role: biosynthetic, additional; domains NTP_transf_3
rmlC (AAD40710.1; 182 aa, + strand): dTDP-6-deoxy-D-glucose-3,5 epimerase. predicted role: biosynthetic, additional; domains dTDP_sugar_isom
wcfA (AAD40711.1; 173 aa, + strand): putative acetyl transferase. predicted role: biosynthetic, additional
wzx (AAD40712.1; 511 aa, + strand): putative flippase
wcfB (AAD40713.1; 287 aa, + strand): putative fucosyl transferase
wcfC (AAD40714.1; 386 aa, + strand): putative glycosyl transferase. predicted role: biosynthetic, additional; domains Glycos_transf_1
wcfD (AAD40715.1; 218 aa, + strand): putative acetyl transferase. predicted role: biosynthetic, additional
wzy (AAD40716.1; 365 aa, + strand): putative polymerase
wcfE (AAD40717.1; 291 aa, + strand): putative glycosyl transferase. predicted role: biosynthetic, additional; domains Glycos_transf_2
wcfF (AAD40718.1; 425 aa, + strand): putative UDP-glucose-6 dehydrogenase. predicted role: biosynthetic, additional
wcfG (AAD40719.1; 377 aa, + strand): putative glycosyl transferase. predicted role: biosynthetic, additional; domains Glycos_transf_1
wcfH (AAD40720.1; 259 aa, + strand): putative deacetylase
wcfI (AAD40721.1; 407 aa, + strand): putative glycosyl transferase. predicted role: biosynthetic, additional; domains Glycos_transf_1
wcfJ (AAD40722.1; 254 aa, + strand): putative glycosyl transferase. predicted role: biosynthetic, additional; domains Glycos_transf_2
wcfK (AAD40723.1; 339 aa, + strand): putative epimerase/dehydratase. predicted role: biosynthetic, additional
wcfL (AAD40724.1; 318 aa, + strand): putative UDP-GlcNAc:undecaprenylphosphate GlcNAc-1-phosphate transferase. predicted role: biosynthetic, additional; domains Glycos_transf_4
AAD40725.1 (504 aa, - strand): unknown
AAD40726.1 (214 aa, - strand): unknown
AAD40727.1 (687 aa, - strand): putative TonB-dependent outer membrane receptor protein. predicted role: transport
hgpT (AAD40728.1; 178 aa, + strand): putative hypoxanthine guanine phosphoribosyltransferase
adk (AAD40729.1; 55 aa, + strand): putative adenylate kinase

References: PMID 10377135